Reaction: N-Acyl-D-amino acid (MNXM736207) + H2O (WATER) = Carboxylic acid (MNXM739620) + a D-alpha-amino acid (MNXM774)
Not balanced or not checked.
Compounds:
- N-Acyl-D-amino acid (MNXM736207; seedM:cpd12866), C3H2NO3*2, charge -1, SMILES [*]C(=O)N[C@H]([*])C(=O)[O-]
- H2O (WATER; mnx:WATER), H2O, charge 0, SMILES [H]O[H]
- Carboxylic acid (MNXM739620; seedM:cpd00049), CHO2*, charge 0, SMILES [*]C(=O)O[H]
- a D-alpha-amino acid (MNXM774; chebi:59871), C2H4NO2*, charge 0, SMILES [*][C@@H]([NH3+])C(=O)[O-]

The same reaction in each source database:
- ModelSEED: H2O + N-Acyl-D-amino acid = Carboxylic acid + D-Amino acid

Names: N-acyl-D-amino acid amidohydrolase

Source identifiers: ModelSEED rxn39327
MetaNetX MNXR182899
